Reaction: NADH (MNXM10) + H(+) (MNXM1) + scyllo-inosine (MNXM90317) = 1D-chiro-inositol (MNXM1364151) + NAD(+) (MNXM8)
Mass and charge balanced.
Compounds:
- NADH (MNXM10; chebi:57945), C21H27N7O14P2, charge -2, SMILES NC(=O)C1=CN([C@@H]2O[C@H](COP(=O)([O-])OP(=O)([O-])OC[C@H]3O[C@@H](N4C=NC5=C4N=CN=C5N)[C@H](O)[C@@H]3O)[C@@H](O)[C@H]2O)C=CC1
- H(+) (MNXM1; mnx:PROTON), H, charge 1, SMILES [H+]
- scyllo-inosine (MNXM90317; chebi:50920), C6H10O6, charge 0, SMILES O=C1[C@H](O)[C@H](O)[C@@H](O)[C@H](O)[C@H]1O
- 1D-chiro-inositol (MNXM1364151; chebi:27372), C6H12O6, charge 0, SMILES O[C@H]1[C@H](O)[C@H](O)[C@@H](O)[C@H](O)[C@H]1O
- NAD(+) (MNXM8; chebi:57540), C21H26N7O14P2, charge -1, SMILES NC(=O)C1=CC=C[N+]([C@@H]2O[C@H](COP(=O)([O-])OP(=O)([O-])OC[C@H]3O[C@@H](N4C=NC5=C4N=CN=C5N)[C@H](O)[C@@H]3O)[C@@H](O)[C@H]2O)=C1

The same reaction in each source database:
- KEGG: 1D-chiro-Inositol + NAD+ <=> 1-Keto-D-chiro-inositol + NADH + H+
- MetaCyc: 1D-chiro-inositol + NAD+ <=> 1-keto-D-chiro-inositol + NADH + H+
- Rhea: 1D-chiro-inositol + NAD(+) = scyllo-inosine + NADH + H(+)
- ModelSEED: NAD + D-chiro-Inositol = NADH + H+ + 1-Keto-D-chiro-inositol

Names: 1D-chiro-inositol:NAD+ oxidoreductase; D-chiro-inositol:NAD+ oxidoreductase; R09951; inositol 2-dehydrogenase; D-chiro-inositol 1-dehydrogenase
EC numbers: 1.1.1.18 (inositol 2-dehydrogenase); 1.1.1.369 (D-chiro-inositol 1-dehydrogenase)
Source identifiers: KEGG R09951, MetaCyc RXN-14148, Rhea 25832, ModelSEED rxn16798
MetaNetX MNXR150708
